MNXR206902: reaction in the MetaNetX namespace

Reaction: Sm (D18:1/16:0), Sphingomyelin [side 1] = Sm (D18:1/16:0), Sphingomyelin [side 2]
Mass and charge balanced. Transport between compartments.

The same reaction in each source database:
- VMH SPHMYLN18116_hs_SECt: Sm (D18:1/16:0), Sphingomyelin [cytosol] => Sm (D18:1/16:0), Sphingomyelin [extracellular]
- VMH SPHMYLN18116_hs_t1: Sm (D18:1/16:0), Sphingomyelin [extracellular] => Sm (D18:1/16:0), Sphingomyelin [cytosol]
